Tautomycetin biosynthetic gene cluster (DoBISCUIT)

Organism: Streptomyces sp. CK4412; strain CK4412

Genes, in cluster order
- tmcI (Tatmc_00010, DQ983361 2908-1385, -): hypothetical protein. 5.4 hypothetical protein
- tmcH (Tatmc_00020, DQ983361 3613-3056, -): hypothetical protein. 5.4 hypothetical protein
  note: hypothetical protein; ORF L6
  PMID 17379718: Isolation of the biosynthetic gene cluster for tautomycetin, a linear polyketide T cell-specific immunomodulator from Streptomyces sp. CK4412. (Microbiology. , 2007) Curator's comment: tautomycetinの生合成遺伝子クラスターに関する文献。 tmcH: hypothetical protein (Mycobacterium smegmatis), id=41% YbhB and YbcL (Nitrosospira multiformis), id=28% tmcH自体の機能実験は行われていない。 tmcHに関する記載は特に無し。 Related Reference ACC C6ZCS7 PmId PMID 19191560: Characterization of the tautomycetin biosynthetic gene cluster from Streptomyces griseochromogenes provides new insight into dialkylmaleic anhydride biosynthesis. (J Nat Prod. , 2009) Curator's comment: <Putative uncharacterized protein TtnL, Streptomyces griseochromogenes, BLAST 1; id=100%> Streptomyces griseochromogenesにおけるTautomycetin Biosynthetic Gene Clusterを同定した文献。 ttnL (185 a.a): unknown ttnL自体の機能実験は行われていないが、ttnLがtautomycin (TTM) gene clusterのttmLのホモログであり、dialkylmaleic anhydride biosynthesisに必須であることから、Tautomycetin生合成でも必須であるとしている。 --- しかし引用されているTTM gene clusterの論文[PMID:18708355](2008)では、TtmLがdialkylmaleic anhydride生合成に必須であるとわかるような実験確認されていない。相同性からdialkymaleic anhydride unit生合成をたぶん調節する候補とされているが、機能割り当てが困難であるとも述べられている。
- tmcG (Tatmc_00030, DQ983361 4735-3713, -): putative hydroxylase. dialkylmaleic anhydride moiety C-3'; 3.1 modification hydroxylation
  note: gamma-butyrobetaine; 2-oxoglutarate dioxygenase; ORF L5
  PMID 17379718: Isolation of the biosynthetic gene cluster for tautomycetin, a linear polyketide T cell-specific immunomodulator from Streptomyces sp. CK4412. (Microbiology. , 2007) Curator's comment: tautomycetinの生合成遺伝子クラスターに関する文献。 tmcG: hypothetical protein (Frankia sp. CcI3), id=28% Gamma-butyrobetaine, 2-oxoglutarate dioxygenase (uncultured bacterium 578), id=13% tmcG自体の機能実験は行われていない。 tmcGに関する記載は特に無し。 Related Reference ACC C6ZCS6 PmId PMID 19191560: Characterization of the tautomycetin biosynthetic gene cluster from Streptomyces griseochromogenes provides new insight into dialkylmaleic anhydride biosynthesis. (J Nat Prod. , 2009) Curator's comment: <Predicted hydroxylase, Streptomyces griseochromogenes, BLAST 2; id=100%> Streptomyces griseochromogenesにおけるTautomycetin Biosynthetic Gene Clusterを同定した文献。 ttnM (339 a.a): hydroxylase ttnM自体の機能実験は行われていないが、ttnM不活化変異株を作成し、Tautomycetin (TTN)生産が消失し、TTN-M1(C-3' deshydroxy-TTN)と4つの新たな化合物の蓄積が確認されている。また、この変異株にttnMを相補すると30%程度のTTNの生産が回復し、4つの新たな化合物が消失することが確認されている。 ACC C0SMX2 NITE Tauto_00190 PmId PMID 19281218: Functional characterization of ttmM unveils new tautomycin analogs and insight into tautomycin biosynthesis and activity. (Org Lett. , 2009) Curator's comment: Blast 3rd, id77%, 1e-148 Streptomyces spiroverticillatus_ttmM Predicted hydroxylase putative C3' hydroxylaseをコードするttmMを不活化した株では、3つの新規3'-deshydroxy TTM analogsを蓄積。よって提唱機能が支持される。 また、TTMの特徴であるprotein phosphatase抑制作用にC3' OH moietyが重要であること、protein phosphatase抑制はTTM誘導細胞死を操縦する独占的機構ではな
- tmcF (Tatmc_00040, DQ983361 5867-4776, -): hypothetical protein. 5.4 hypothetical protein
  note: hypothetical protein; ORF L4
  PMID 17379718: Isolation of the biosynthetic gene cluster for tautomycetin, a linear polyketide T cell-specific immunomodulator from Streptomyces sp. CK4412. (Microbiology. , 2007) Curator's comment: tautomycetinの生合成遺伝子クラスターに関する文献。 tmcF: hypothetical protein (AMP-binding protein)(Frankia sp. EAN1pec), id=47% putative phenazine antibiotic biosynthesis protein (Erwinia carotovora subsp. atroseptica SCRI 1043), id=41% tmcF自体の機能実験は行われていない。 tmcFに関する記載は特に無し。 Related Reference ACC C6ZCS5 PmId PMID 19191560: Characterization of the tautomycetin biosynthetic gene cluster from Streptomyces griseochromogenes provides new insight into dialkylmaleic anhydride biosynthesis. (J Nat Prod. , 2009) Curator's comment: <Putative uncharacterized protein ttnN, BLAST 1; id=100%> Streptomyces griseochromogenesにおけるTautomycetin Biosynthetic Gene Clusterを同定した文献。 ttnN (363 a.a): unknown ttnN 自体の機能実験は行われおらず、相同性からも機能の特定はできなかったとされているが、tautomycin (TTM) biosynthetic gene clusterとの比較より、TtmNに相当することからdialkylmaleic anhydride moiety biosynthesisに関与していると予想されている。
- tmcE (Tatmc_00050, DQ983361 6793-5864, -): putative lyase. dialkylmaleic anhydride moiety; 3.4 other modification
  note: citrate lyase beta subunit; ORF L3
  PMID 17379718: Isolation of the biosynthetic gene cluster for tautomycetin, a linear polyketide T cell-specific immunomodulator from Streptomyces sp. CK4412. (Microbiology. , 2007) Curator's comment: tautomycetinの生合成遺伝子クラスターに関する文献。 tmcE: citrate lyase beta subunit (B. pseudomallei), id=44% probable citrate lyase beta subunit (B. thailandensis), id=44% tmcE自体の機能実験は行われていない。 tmcEに関する記載は特に無し。 Related Reference ACC C6ZCS4 PmId PMID 19191560: Characterization of the tautomycetin biosynthetic gene cluster from Streptomyces griseochromogenes provides new insight into dialkylmaleic anhydride biosynthesis. (J Nat Prod. , 2009) Curator's comment: <Probable citrate lyase beta subunit, BLAST 2; id=100%> Streptomyces griseochromogenesにおけるTautomycetin Biosynthetic Gene Clusterを同定した文献。 ttnO (309 a.a): citryl CoA lyase ttnO 自体の機能実験は行われていないが、tautomycin (TTM) biosynthetic gene clusterとの比較より、TtmOに相当することからalpha-ketoglutarateのalpha-carbonyl groupとmethylmalonyl-CoAとのcondensationに関与していると予想している。 ACC P17725 PmId PMID 7830578: Klebsiella pneumoniae genes for citrate lyase and citrate lyase ligase: localization, sequencing, and expression. (Mol Microbiol. , 1994) Curator's comment: <Citrate lyase subunit beta, Klebsiella pneumoniae, BLAST 187; id=33%> Klebsiella pneumoniaeよりcitD(gammma-), citE(beta-) and citF(alpha-subunit of citrate lyase) の遺伝子をクローニングしてシークエンスしており、これらの遺伝子がcitC(citrate lyase ligase)、citG(機能不明)とともにcitCDEFG gene clusterを形成していることを示している。また、citCDEFGを大腸菌で発現させたところ、acetyl-CoA存在下でのみcitrate lyase活
- tmcD (Tatmc_00060, DQ983361 7941-6790, -): putative CoA transferase. dialkylmaleic anhydride moiety; 3.4 other modification
  note: CAIB/BAIF family protein; ORF L2
  PMID 17379718: Isolation of the biosynthetic gene cluster for tautomycetin, a linear polyketide T cell-specific immunomodulator from Streptomyces sp. CK4412. (Microbiology. , 2007) Curator's comment: tautomycetinの生合成遺伝子クラスターに関する文献。 tmcD: CAIB/BAIF family protein (Burkholderia thailandensis), id=60% predicted acyl-CoA transferase/carnitine dehydratase (Burkholderia pseudomallei), id=60% tmcD自体の機能実験は行われていないが、tmcD不活化変異株を作成し、tautomycetin生産が消失することが示されている。また、acyl-CoA transferase/carnitine dehydrataseとの相同性を示すことより、該当するCoA esterとしてcyclic C8 dialkylmaleic anhydride moietyに活性化する酵素をエンコードしていると予想している。 Related Reference ACC C6ZCS3 PmId PMID 19191560: Characterization of the tautomycetin biosynthetic gene cluster from Streptomyces griseochromogenes provides new insight into dialkylmaleic anhydride biosynthesis. (J Nat Prod. , 2009) Curator's comment: <Predicted acyl-CoA transferases/carnitine dehydratase, BLAST 1; id=100%> Streptomyces griseochromogenesにおけるTautomycetin Biosynthetic Gene Clusterを同定した文献。 ttnP (383 a.a): CoA transferase ttnP自体の機能実験は行われていないが、ttnP不活化変異株を作成し、Tautomycetin (TTN)生産が消失すること、この変異株にttnPを相補するとTTNの生産が部分的に回復することが確認されている。また、相同性よりanhydride ringの閉環反応に関与すると予想している。TmcDと逆でCoAを離脱する反応が割り当てられている。 ACC Q1KLK1 PmId PMID 16547052: Properties of succinyl-coenzyme A:L-malate coenzyme A transferase and its role in the autotrophic 3-hydroxypropionate cycle of Chloroflexus aurantiacus. (J Bacteriol. , 2006) Curator's comment: <Succinyl-CoA:L-malate CoA transferase subunit A, Chloroflexus aur
- tmcC (Tatmc_00070, DQ983361 9456-7960, -): putative esterase. dialkylmaleic anhydride moiety; 3.4 other modification; EC 3.1.1.-
  note: type B carboxylesterase; ORF L1
  PMID 17379718: Isolation of the biosynthetic gene cluster for tautomycetin, a linear polyketide T cell-specific immunomodulator from Streptomyces sp. CK4412. (Microbiology. , 2007) Curator's comment: tautomycetinの生合成遺伝子クラスターに関する文献。 tmcC: type B carboxyesterase (Bacillus sp. BP-7), id=28% thermostable carboxylesterase (Geobacillus kaustophilus), id=26% tmcC 自体の機能実験は行われていないが、相同性よりcyclic C8 dialkylmaleic anhydride moietyをlinear polyketide moietyにlinkする機能を持つと予想している。 Related Reference ACC C6ZCS2 PmId PMID 19191560: Characterization of the tautomycetin biosynthetic gene cluster from Streptomyces griseochromogenes provides new insight into dialkylmaleic anhydride biosynthesis. (J Nat Prod. , 2009) Curator's comment: <Putative type B carboxylesterase, BLAST 2; id=100%> Streptomyces griseochromogenesにおけるTautomycetin Biosynthetic Gene Clusterを同定した文献。 ttnK (465 a.a): esterase ttnK自体の機能実験は行われていないが、相同性よりesteraseであるとし、dialkylmaleic anhydride moietyとpolyketide chainをcoupleする機能を持つと予想している。 ACC C0SMW5 NITE Tauto_00120 PmId PMID 18708355: Characterization of the tautomycin biosynthetic gene cluster from Streptomyces spiroverticillatus unveiling new insights into dialkylmaleic anhydride and polyketide biosynthesis. (J Biol Chem. , 2008) Curator's comment: <Putative type B carboxylesterase, Streptomyces spiroverticillatus, BLAST 3; id=71%> tautomycin (TTM) biosynthetic gene clusterについての文献。 ttmK(456a.a.): esterase ttmKを不活化すると、TTMの生産が見られないことを確認している。機能としては、dialkylmaleic anhydride moietyをpolyketide c
- tmcA (Tatmc_00080, DQ983361 9279-38225, +): polyketide synthase. 1.1 PKS
  note: polyketide type I; tmcA
  modules and substrates: 0 malonyl-CoA; 1 methylmalonyl-CoA; 2 malonyl-CoA; 3 methylmalonyl-CoA; 4 malonyl-CoA; 5 methylmalonyl-CoA
  domain order (lower case is inactive): KSQ - AT - ACP - KS - AT - dh - KR - ACP - KS - AT - KR - ACP - KS - AT - dh - kr - ACP - KS - AT - dh - KR - ACP - KS - AT - DH - ER - KR - ACP
  PMID 17379718: Isolation of the biosynthetic gene cluster for tautomycetin, a linear polyketide T cell-specific immunomodulator from Streptomyces sp. CK4412. (Microbiology. , 2007) Curator's comment: tautomycetinの生合成遺伝子クラスターに関する文献。 tmcA: type I PKS module 1(loading) - 6 tautomycetin(TTN)を合成するPKSをコードする。 (論文ではLMがmodule 1とされているが、他clustersと揃えてmodule0からのナンバリングに訂正、以下もそれに一致した表記で記載する。) module 0のstarter unitはmalonyl-CoA module 1とmodule 3のDH domain においてmotif配列が異なるためinactiveであるとされている。 module 3のKR domainはcatalytic domainにおいて16アミノ酸残基がdeletionしているのでinactiveであるとされている。 module 4のDH domainは構造上、必要無いとしている。 ttnAに関してはttnA不活化変異株を作成し、tautomycetin生産が消失することが示されている。 Related Reference ACC C6ZCS1 PmId PMID 19191560: Characterization of the tautomycetin biosynthetic gene cluster from Streptomyces griseochromogenes provides new insight into dialkylmaleic anhydride biosynthesis. (J Nat Prod. , 2009) Curator's comment: <Type I modular polyketide synthase, BLAST 2; id=99%> Streptomyces griseochromogenesにおけるTautomycetin Biosynthetic Gene Clusterを同定した文献。 ttnA (9,528 a.a): PKS loading module and modules 1-5 ttnA不活化変異株を作成し、tautomycetin生産が消失することが示されている。
- tmcB (Tatmc_00090, DQ983361 38119-60981, +): polyketide synthase. 1.1 PKS
  note: polyketide type I; tmcB
  modules and substrates: 6 methylmalonyl-CoA; 7 malonyl-CoA; 8 ethylmalonyl-CoA; not conserved XAGHS; 9 malonyl-CoA
  domain order (lower case is inactive): KS - AT - DH - ER - KR - ACP - KS - AT - DH - ER - KR - ACP - KS - AT - DH - KR - ACP - KS - AT - KR - ACP - TE
  PMID 17379718: Isolation of the biosynthetic gene cluster for tautomycetin, a linear polyketide T cell-specific immunomodulator from Streptomyces sp. CK4412. (Microbiology. , 2007) PMID 20623733: Biochemical and structural characterization of the tautomycetin thioesterase: analysis of a stereoselective polyketide hydrolase. (Angew Chem Int Ed Engl. , 2010) PMID 27277081: Thioesterase domain swapping of a linear polyketide tautomycetin with a macrocyclic polyketide pikromycin in Streptomyces sp. CK4412. (J Ind Microbiol Biotechnol. , 2016) Curator's comment: [PMID: 17379718](2007) tautomycetinの生合成遺伝子クラスターに関する文献。 tmcB: type I PKS modules 7-10 tautomycetin(TTN, TMC)を合成するPKSをコードする。 (論文ではLMがmodule 1とされているが、他clustersと揃えてmodule0からのナンバリングに訂正して記載する。よってmodule6-9に相当。) --- [PMID: 20623733](2010) 上記論文と同じグループの続報。 polyketide鎖形成終結と末端alkene形成について検討するため、TE domainのcloning, biochemical characterization, 2.0-Å crystal structureについて報告している論文。 TMC TEはbeta-hydroxy positionで高度な立体選択性を示すpolyketide hydrolaseであり、基質許容度が相対的に低いことがわかっている。この立体選択性に重要かもしれないAA残基の特定もしている。 --- [PMID: 27277081](2016) TE domainを pikromycinのものと交換すると、通常の直線型TMCだけでなく、環状型のTMCも産生される。 Related Reference ACC C6ZCS0 PmId PMID 19191560: Characterization of the tautomycetin biosynthetic gene cluster from Streptomyces griseochromogenes provides new insight into dialkylmaleic anhydride biosynthesis. (J Nat Prod. , 2009) Curator's comment: <Type I modular polyketide synthase, BLAST 2; id=99%> Streptomyces griseochromogenesにおけるTautomycetin Biosynthe
- tmcJ (Tatmc_00100, DQ983361 60951-61616, +): putative decarboxylase. 5.1 general function; EC 4.1.1.-
  note: decarboxylase; ORF R1
  PMID 17379718: Isolation of the biosynthetic gene cluster for tautomycetin, a linear polyketide T cell-specific immunomodulator from Streptomyces sp. CK4412. (Microbiology. , 2007) Curator's comment: tautomycetinの生合成遺伝子クラスターに関する文献。 tmcJ: putative Pad1 protein (Kluyvera cryocrescens) possible decarboxylase (Salmonella enterica) tmcJ自体の機能解析は行われていないが、相同性より、TmcA, TmcBによって生産されたpolyketide moietyに対して修飾するdecarboxylaseではないかと予想している。 Related Reference ACC C6ZCR9 PmId PMID 19191560: Characterization of the tautomycetin biosynthetic gene cluster from Streptomyces griseochromogenes provides new insight into dialkylmaleic anhydride biosynthesis. (J Nat Prod. , 2009) PMID 22339318: Functional characterization of ttnI completing the tailoring steps for tautomycetin biosynthesis in Streptomyces griseochromogenes. (Org Lett. , 2012) Curator's comment: <Type I modular polyketide synthase, BLAST 2; id=100%> --- [PMID: 19191560](2009) Streptomyces griseochromogenesにおけるTautomycetin Biosynthetic Gene Clusterを同定した文献。 ttnC (209 a.a): flavoprotein decarboxylase ttnC自体の機能解析は行われていないが、TmcA, TmcBによって生産されたpolyketide moietyの末端をdiene構造にするためのdecarboxylaseではないかと予想している。 --- [PMID: 22339318](2012) abstract TtnCがtautomycetin(TTN)生合成に必須ではないこと、TtnI がC-5 oxidationを触媒すること、TtnFDの既知の知見と組み合わせて後期修飾が TtnF-catalyzed C-1"/C-2" dehydration, TtnD-catalyzed C-3" decarboxylation, and TtnI-catalyzed C-5 oxidationの順であることが示されている。 ACC P33751 PmId PMID 8181743: PAD1 encodes phenylacrylic acid decarboxylase which confers resistance to
- tmcK (Tatmc_00110, DQ983361 61613-63070, +): putative decarboxylase. C-3''; 3.4 other modification; EC 4.1.1.-
  note: decarboxylase; ORF R2
  PMID 17379718: Isolation of the biosynthetic gene cluster for tautomycetin, a linear polyketide T cell-specific immunomodulator from Streptomyces sp. CK4412. (Microbiology. , 2007) Curator's comment: tautomycetinの生合成遺伝子クラスターに関する文献。 tmcK: 3-polyprenyl-4-hydroxybenzoate decarboxylase and related decarboxylases (Pseudomonas aeruginosa) carboxylyase UbiD-like protein (Candida albicans) tmcK自体の機能解析は行われていないが、相同性より、TmcA, TmcBによって生産されたpolyketide moietyに対して修飾するdecarboxylaseではないかと予想している。 Related Reference ACC C6ZCR8 PmId PMID 19191560: Characterization of the tautomycetin biosynthetic gene cluster from Streptomyces griseochromogenes provides new insight into dialkylmaleic anhydride biosynthesis. (J Nat Prod. , 2009) PMID 20426415: Functional characterization of TtnD and TtnF, unveiling new insights into tautomycetin biosynthesis. (J Am Chem Soc. , 2010) PMID 22339318: Functional characterization of ttnI completing the tailoring steps for tautomycetin biosynthesis in Streptomyces griseochromogenes. (Org Lett. , 2012) Curator's comment: <Predicted decarboxylase, Streptomyces griseochromogenes, BLAST 1; id=100%> --- [PMID: 19191560](2009) Streptomyces griseochromogenesにおけるTautomycetin Biosynthetic Gene Clusterを同定した文献。 ttnD (485 a.a): UbiD family decarboxylase ttnD自体の機能解析は行われていないが、TmcA, TmcBによって生産されたpolyketide moietyの末端をdiene構造にするためのdecarboxylaseではないかと予想している。 --- [PMID: 20426415](2010) S. griseochromogenesにおいて、putative decarboxylase and dehydratase enzymesをコードするttnD and ttnFを不活化するとtautomyc
- tmcL (Tatmc_00120, DQ983361 63086-64432, +): putative crotonyl-CoA reductase. ethylmalonyl-CoA; 2.1 modification addition of extender units; EC 1.3.1.-
  note: crotonyl CoA reductase; ORF R3
  PMID 17379718: Isolation of the biosynthetic gene cluster for tautomycetin, a linear polyketide T cell-specific immunomodulator from Streptomyces sp. CK4412. (Microbiology. , 2007) Curator's comment: tautomycetinの生合成遺伝子クラスターに関する文献。 tmcL: RimJ (Streptomyces diastaticus) crotonyl-CoA reductase (Frankia sp. EAN1pec) tmcL自体の機能解析は行われていないが、相同性より、ethylmalonyl-CoA合成に関与するcrotonyl-CoA reductaseではないかと予想している。 Related Reference ACC C6ZCR7 PmId PMID 19191560: Characterization of the tautomycetin biosynthetic gene cluster from Streptomyces griseochromogenes provides new insight into dialkylmaleic anhydride biosynthesis. (J Nat Prod. , 2009) Curator's comment: <Predicted crotonyl-CoA reductase, Streptomyces griseochromogenes, BLAST 2; id=100%> Streptomyces griseochromogenesにおけるTautomycetin Biosynthetic Gene Clusterを同定した文献。 ttnE (444 a.a): crotonyl-CoA reductase ttnE自体はTable1以外では論文で触れられていない。 ACC Q53865 PmId PMID 8521864: Purification of crotonyl-CoA reductase from Streptomyces collinus and cloning, sequencing and expression of the corresponding gene in Escherichia coli. (Eur J Biochem. , 1995) Curator's comment: <Crotonyl CoA reductase(ccr), Streptomyces collinus, BLAST 5, id=76%> Streptomyces collinusよりcrotonyl-CoA reductaseを精製し、諸性質を調べている。(ホモダイマーであること、crotonyl-CoA, short-chain-length (C4), enoyl-CoA compoundに対して高い基質特異性を示す一方で、shorter-chain-length (C3), enoyl-CoA thioester, acryloyl-CoAに対しては活性を示さない。) また、crotonyl-CoA reductase遺伝子をクローニングしてE. coliで発現させて精製し、活性を確認している。
- tmcM (Tatmc_00130, DQ983361 66930-65380, -): putative dehydratase. C-1''/C-2''; 3.4 other modification
  note: acyl-CoA transferases/carnitine dehydratase; ORF R4
  PMID 17379718: Isolation of the biosynthetic gene cluster for tautomycetin, a linear polyketide T cell-specific immunomodulator from Streptomyces sp. CK4412. (Microbiology. , 2007) Curator's comment: tautomycetinの生合成遺伝子クラスターに関する文献。 tmcM: hypothetical protein (Ralstonia solanacearum) CaiB, predicted acyl-CoA transferase/carnitine dehydratase (R. solanacearum) tmcM自体の機能解析は行われていないが、相同性より、TmcA, TmcBによって生産されたpolyketide moietyに対して修飾するdehydrataseではないかと予想している。 Related Reference ACC C6ZCR6 PmId PMID 19191560: Characterization of the tautomycetin biosynthetic gene cluster from Streptomyces griseochromogenes provides new insight into dialkylmaleic anhydride biosynthesis. (J Nat Prod. , 2009) PMID 20426415: Functional characterization of TtnD and TtnF, unveiling new insights into tautomycetin biosynthesis. (J Am Chem Soc. , 2010) PMID 22339318: Functional characterization of ttnI completing the tailoring steps for tautomycetin biosynthesis in Streptomyces griseochromogenes. (Org Lett. , 2012) Curator's comment: <Predicted dehydratase, Streptomyces griseochromogenes, BLAST 2; id=99%> --- [PMID: 19191560](2009) Streptomyces griseochromogenesにおけるTautomycetin Biosynthetic Gene Clusterを同定した文献。 ttnF (505 a.a): L-carnitine dehydratase ttnF自体の機能解析は行われていないが、TmcA, TmcBによって生産されたpolyketide moietyの末端をdiene構造にするためのL-carnitine dehydrataseではないかと予想している。 --- [PMID: 20426415](2010) S. griseochromogenesにおいて、putative decarboxylase and dehydratase enzymesをコードするttnD and ttnFを不活化するとtautomycetin(TTN)産生は廃止され、その代り
- tmcN (Tatmc_00140, DQ983361 70003-66914, -): LuxR family transcriptional activator. 4.1 transcriptional regulator

PKS Type: TypeI modular
Starter Unit: malonyl-CoA
Chain Length: 10
Sugar Unit: none
Classification: Tetronic Acid Derivative
Activity: Antifungal, Antitumor, Immunosuppressive
Composition: C33H50O10, Tautomycetin

References
Isolation of the biosynthetic gene cluster for tautomycetin, a linear polyketide T cell-specific immunomodulator from Streptomyces sp. CK4412. Choi SS, Hur YA, Sherman DH, Kim ES. Microbiology. 153 (2007) 1095-102, PMID 17379718
Identification of TmcN as a pathway-specific positive regulator of tautomycetin biosynthesis in Streptomyces sp. CK4412. Hur YA, Choi SS, Sherman DH, Kim ES. Microbiology. 154 (2008) 2912-9, PMID 18832298
Functional expression of SCO7832 stimulates tautomycetin production via pathway-specific regulatory gene overexpression in Streptomyces sp. CK4412. Park SH, Choi SS, Kim YJ, Chang YK, Sherman DH, Kim ES. J Ind Microbiol Biotechnol. 36 (2009) 993-8, PMID 19408025
Biochemical and structural characterization of the tautomycetin thioesterase: analysis of a stereoselective polyketide hydrolase. Scaglione JB, Akey DL, Sullivan R, Kittendorf JD, Rath CM, Kim ES, Smith JL, Sherman DH. Angew Chem Int Ed Engl. 49 (2010) 5726-30, PMID 20623733
Thioesterase domain swapping of a linear polyketide tautomycetin with a macrocyclic polyketide pikromycin in Streptomyces sp. CK4412. Tripathi A, Choi SS, Sherman DH, Kim ES. J Ind Microbiol Biotechnol. 43 (2016) 1189-93, PMID 27277081